CR2 (complement component (3d/Epstein Barr virus) receptor 2)
Signalling relations curated in SPIKE. Organism: Homo sapiens.

Upstream: C3 regulates (effect not stated) CR2 by indirect. Extracted automatically from Kegg XML filespath:hsa04610
Interacts with: CD19 [PMID 14688345]; TP53 (IP) [PMID 16713569]